ClC-Ka
Class: ion channel
Family: ClC family
Genes: human CLCNKA; mouse Clcnka; rat Clcnka

Ligands:
1. Approved drug: niflumic acid (activator, non-selective; pEC50 3.0-5.0; human)
2. Approved drug: niflumic acid (channel blocker, non-selective; human)
3. 3-phenyl-CPP (channel blocker, non-selective; human)
4. DIDS (channel blocker, non-selective; human)